Pathway figure: Mechanism Involved in Acute Liver Injury Induced by Intestinal Ischemia-Reperfusion
Paper: Mechanism Involved in Acute Liver Injury Induced by Intestinal Ischemia-Reperfusion. Binghui Jin, et al. Front Pharmacol. 2022;13:924695. PMC9185410, F2

Caption: P66shc signaling pathway.
